Membrane Lipid Metabolism in Escherichia coli O157:H7 str. EC4115
Subsystem of iECH74115_1262, a genome-scale metabolic model of Escherichia coli O157:H7 str. EC4115. It holds 52 reactions and 14 genes.

1. Acyl-CoA dehydrogenase (butanoyl-CoA) (ACOAD1f), EC 1.3.99.3, 1.3.8.1, 1.3.99.-, 1.3.3.6, 1.3.8.7
   Butanoyl-CoA + FAD <-> Crotonoyl-CoA + FADH2  (cytosol)
   Genes: fadE [ECH74115_0265]
   Rhea 24006, 30733; KEGG R01175; MetaNetX MNXR95302

2. 3-hydroxyacyl-CoA dehydratase (3-hydroxybutanoyl-CoA) (ECOAH1), EC 4.2.1.150, 4.2.1.17, 4.2.1.55
   (S)-3-Hydroxybutanoyl-CoA <-> Crotonoyl-CoA + H2O  (cytosol)
   Genes: fadB [ECH74115_5285] or fadJ [ECH74115_3484]
   Rhea 26559, 26558; KEGG R03026; MetaNetX MNXR97883

3. Acyl-CoA dehydrogenase (hexanoyl-CoA) (ACOAD2f), EC 1.3.99.3
   FAD + Hexanoyl-CoA (n-C6:0CoA) <-> FADH2 + Trans-Hex-2-enoyl-CoA  (cytosol)
   Genes: fadE [ECH74115_0265]
   MetaNetX MNXR95303

4. 3-hydroxyacyl-CoA dehydratase (3-hydroxyhexanoyl-CoA) (ECOAH2), EC 4.2.1.17, 4.2.1.74
   (S)-3-Hydroxyhexanoyl-CoA <-> H2O + Trans-Hex-2-enoyl-CoA  (cytosol)
   Genes: fadB [ECH74115_5285] or fadJ [ECH74115_3484]
   Rhea 30548, 30547; KEGG R04749; MetaNetX MNXR97886

5. Acyl-CoA dehydrogenase (octanoyl-CoA) (ACOAD3f), EC 1.3.99.3, 1.3.99.-, 1.3.3.6, 1.3.8.8, 1.3.8.7
   FAD + Octanoyl-CoA (n-C8:0CoA) <-> FADH2 + Trans-Oct-2-enoyl-CoA  (cytosol)
   Genes: fadE [ECH74115_0265]
   Rhea 48182, 30945; KEGG R03777; MetaNetX MNXR95304

6. 3-hydroxyacyl-CoA dehydratase (3-hydroxyoctanoyl-CoA) (ECOAH3), EC 4.2.1.17, 4.2.1.74
   (S)-3-Hydroxyoctanoyl-CoA <-> H2O + Trans-Oct-2-enoyl-CoA  (cytosol)
   Genes: fadB [ECH74115_5285] or fadJ [ECH74115_3484]
   Rhea 31202, 31200; KEGG R04746; MetaNetX MNXR97888

7. Acyl-CoA dehydrogenase (decanoyl-CoA) (ACOAD4f), EC 1.3.99.3
   Decanoyl-CoA (n-C10:0CoA) + FAD <-> Trans-Dec-2-enoyl-CoA + FADH2  (cytosol)
   Genes: fadE [ECH74115_0265]
   MetaNetX MNXR95298

8. 3-hydroxyacyl-CoA dehydratase (3-hydroxydecanoyl-CoA) (ECOAH4), EC 4.2.1.17, 4.2.1.74
   (S)-3-Hydroxydecanoyl-CoA <-> Trans-Dec-2-enoyl-CoA + H2O  (cytosol)
   Genes: fadB [ECH74115_5285] or fadJ [ECH74115_3484]
   Rhea 31193, 31191; KEGG R04744; MetaNetX MNXR97889

9. Acyl-CoA dehydrogenase (dodecanoyl-CoA) (ACOAD5f), EC 1.3.99.3, 1.3.99.-, 1.3.3.6, 1.3.8.8, 1.3.8.7
   Dodecanoyl-CoA (n-C12:0CoA) + FAD <-> Trans-Dodec-2-enoyl-CoA + FADH2  (cytosol)
   Genes: fadE [ECH74115_0265]
   Rhea 47298, 47296; KEGG R03857; MetaNetX MNXR95299

10. 3-hydroxyacyl-CoA dehydratase (3-hydroxydodecanoyl-CoA) (ECOAH5), EC 4.2.1.17, 4.2.1.74
   (S)-3-Hydroxydodecanoyl-CoA <-> Trans-Dodec-2-enoyl-CoA + H2O  (cytosol)
   Genes: fadB [ECH74115_5285] or fadJ [ECH74115_3484]
   Rhea 31078, 31075; KEGG R04170; MetaNetX MNXR97890

11. Acyl-CoA dehydrogenase (tetradecanoyl-CoA) (ACOAD6f), EC 1.3.99.3, 1.3.8.9, 1.3.99.-, 1.3.3.6, 1.3.8.8, 1.3.8.7
   FAD + Tetradecanoyl-CoA (n-C14:0CoA) <-> FADH2 + Trans-Tetradec-2-enoyl-CoA  (cytosol)
   Genes: fadE [ECH74115_0265]
   Rhea 28361, 28358; KEGG R03990; MetaNetX MNXR95300

12. 3-hydroxyacyl-CoA dehydratase (3-hydroxytetradecanoyl-CoA) (ECOAH6), EC 4.2.1.17, 4.2.1.74
   (S)-3-Hydroxytetradecanoyl-CoA <-> H2O + Trans-Tetradec-2-enoyl-CoA  (cytosol)
   Genes: fadB [ECH74115_5285] or fadJ [ECH74115_3484]
   Rhea 31173, 31171; KEGG R04740; MetaNetX MNXR97891

13. 3-cis-2-trans-enoyl-CoA isomerase (CTECOAI6_copy1), EC 5.3.3.8
   Tetradecenoyl-CoA (n-C14:1CoA) <-> Trans-Tetradec-2-enoyl-CoA  (cytosol)
   Genes: fadB [ECH74115_5285]
   MetaNetX MNXR96940

14. Acyl-CoA dehydrogenase (octadecanoyl-CoA) (ACOAD8f)
   FAD + Stearoyl-CoA (n-C18:0CoA) <-> FADH2 + Trans-Octadec-2-enoyl-CoA  (cytosol)
   Genes: fadE [ECH74115_0265]
   Rhea 40846, 47240; MetaNetX MNXR95317

15. 3-hydroxyacyl-CoA dehydratase (3-hydroxyoctadecanoyl-CoA) (ECOAH8), EC 4.2.1.134, 4.2.1.17
   (S)-3-Hydroxyoctadecanoyl-CoA <-> H2O + Trans-Octadec-2-enoyl-CoA  (cytosol)
   Genes: fadB [ECH74115_5285] or fadJ [ECH74115_3484]
   MetaNetX MNXR97893

16. 3-cis-2-trans-enoyl-CoA isomerase (CTECOAI8_copy1), EC 5.3.3.8
   Octadecenoyl-CoA (n-C18:1CoA) <-> Trans-Octadec-2-enoyl-CoA  (cytosol)
   Genes: fadB [ECH74115_5285]
   MetaNetX MNXR96942

17. 3-cis-2-trans-enoyl-CoA isomerase (CTECOAI7_copy1), EC 5.3.3.8
   Hexadecenoyl-CoA (n-C16:1CoA) <-> Trans-Hexadec-2-enoyl-CoA  (cytosol)
   Genes: fadB [ECH74115_5285]
   MetaNetX MNXR96941

18. Acyl-CoA dehydrogenase (hexadecanoyl-CoA) (ACOAD7f), EC 1.3.99.3, 1.3.8.9, 1.3.99.-, 1.3.3.6, 1.3.8.8, 1.3.8.7
   FAD + Palmitoyl-CoA (n-C16:0CoA) <-> FADH2 + Trans-Hexadec-2-enoyl-CoA  (cytosol)
   Genes: fadE [ECH74115_0265]
   Rhea 43449, 30748; KEGG R01279; MetaNetX MNXR95301

19. 3-hydroxyacyl-CoA dehydratase (3-hydroxyhexadecanoyl-CoA) (ECOAH7), EC 4.2.1.17, 4.2.1.74
   (S)-3-Hydroxyhexadecanoyl-CoA <-> H2O + Trans-Hexadec-2-enoyl-CoA  (cytosol)
   Genes: fadB [ECH74115_5285] or fadJ [ECH74115_3484]
   Rhea 31163, 31166; KEGG R04738; MetaNetX MNXR97892

20. 3-cis-2-trans-enoyl-CoA isomerase (CTECOAI7_copy2), EC 5.3.3.8
   Hexadecenoyl-CoA (n-C16:1CoA) -> Trans-Hexadec-2-enoyl-CoA  (cytosol)
   Genes: fadB [ECH74115_5285]
   MetaNetX MNXR96941

21. 3-cis-2-trans-enoyl-CoA isomerase (CTECOAI8_copy2), EC 5.3.3.8
   Octadecenoyl-CoA (n-C18:1CoA) -> Trans-Octadec-2-enoyl-CoA  (cytosol)
   Genes: fadB [ECH74115_5285]
   MetaNetX MNXR96942

22. 3-cis-2-trans-enoyl-CoA isomerase (CTECOAI6_copy2), EC 5.3.3.8
   Tetradecenoyl-CoA (n-C14:1CoA) -> Trans-Tetradec-2-enoyl-CoA  (cytosol)
   Genes: fadB [ECH74115_5285]
   MetaNetX MNXR96940

23. Acetyl-CoA C-acetyltransferase (ACACT1r), EC 2.3.1.9
   2 Acetyl-CoA <-> Acetoacetyl-CoA + CoA  (cytosol)
   Genes: fadI [ECH74115_3485] or fadA [ECH74115_5284]
   Rhea 21038, 21037; KEGG R00238; MetaNetX MNXR95194

24. 3-hydroxyacyl-CoA dehydrogenase (acetoacetyl-CoA) (HACD1), EC 1.1.1.35
   Acetoacetyl-CoA + H+ + NADH <-> (S)-3-Hydroxybutanoyl-CoA + NAD+  (cytosol)
   Genes: fadB [ECH74115_5285] or fadJ [ECH74115_3484]
   Rhea 30801, 30802; KEGG R01975; MetaNetX MNXR100541

25. 3-hydroxyacyl-CoA dehydrogenase (acetoacetyl-CoA) (HACD1i), EC 1.1.1.35
   (S)-3-Hydroxybutanoyl-CoA + NAD+ -> Acetoacetyl-CoA + H+ + NADH  (cytosol)
   Genes: fadB [ECH74115_5285] or fadJ [ECH74115_3484]
   Rhea 30801, 30802; KEGG R01975; MetaNetX MNXR100541

26. Acetyl-CoA C-acyltransferase (butanoyl-CoA) (r) (ACACT2r), EC 2.3.1.9, 2.3.1.16
   Acetyl-CoA + Butanoyl-CoA <-> 3-Oxohexanoyl-CoA + CoA  (cytosol)
   Genes: fadI [ECH74115_3485] or fadA [ECH74115_5284]
   Rhea 31114, 31113; KEGG R01177; MetaNetX MNXR95196

27. 3-hydroxyacyl-CoA dehydrogenase (3-oxohexanoyl-CoA) (HACD2), EC 1.1.1.35, 1.1.1.211
   3-Oxohexanoyl-CoA + H+ + NADH <-> (S)-3-Hydroxyhexanoyl-CoA + NAD+  (cytosol)
   Genes: fadB [ECH74115_5285] or fadJ [ECH74115_3484]
   Rhea 31145, 31144; KEGG R04748; MetaNetX MNXR100543

28. 3-hydroxyacyl-CoA dehydrogenase (3-oxohexanoyl-CoA) (HACD2i), EC 1.1.1.35, 1.1.1.211
   (S)-3-Hydroxyhexanoyl-CoA + NAD+ -> 3-Oxohexanoyl-CoA + H+ + NADH  (cytosol)
   Genes: fadB [ECH74115_5285] or fadJ [ECH74115_3484]
   Rhea 31145, 31144; KEGG R04748; MetaNetX MNXR100543

29. Acetyl-CoA C-acyltransferase (hexanoyl-CoA) (r) (ACACT3r), EC 2.3.1.9
   Acetyl-CoA + Hexanoyl-CoA (n-C6:0CoA) <-> 3-Oxooctanoyl-CoA + CoA  (cytosol)
   Genes: fadI [ECH74115_3485] or fadA [ECH74115_5284]
   MetaNetX MNXR95197

30. 3-hydroxyacyl-CoA dehydrogenase (3-oxooctanoyl-CoA) (HACD3), EC 1.1.1.35, 1.1.1.211
   3-Oxooctanoyl-CoA + H+ + NADH <-> (S)-3-Hydroxyoctanoyl-CoA + NAD+  (cytosol)
   Genes: fadB [ECH74115_5285] or fadJ [ECH74115_3484]
   Rhea 31196, 31198; KEGG R04745; MetaNetX MNXR100544

31. 3-hydroxyacyl-CoA dehydrogenase (3-oxooctanoyl-CoA) (HACD3i), EC 1.1.1.35, 1.1.1.211
   (S)-3-Hydroxyoctanoyl-CoA + NAD+ -> 3-Oxooctanoyl-CoA + H+ + NADH  (cytosol)
   Genes: fadJ [ECH74115_3484] or fadB [ECH74115_5285]
   Rhea 31196, 31198; KEGG R04745; MetaNetX MNXR100544

32. Acetyl-CoA C-acyltransferase (octanoyl-CoA) (r) (ACACT4r), EC 2.3.1.9, 2.3.1.16
   Acetyl-CoA + Octanoyl-CoA (n-C8:0CoA) <-> 3-Oxodecanoyl-CoA + CoA  (cytosol)
   Genes: fadI [ECH74115_3485] or fadA [ECH74115_5284]
   Rhea 31087, 31089; KEGG R03778; MetaNetX MNXR95198

33. 3-hydroxyacyl-CoA dehydrogenase (3-oxodecanoyl-CoA) (HACD4), EC 1.1.1.35, 1.1.1.211
   3-Oxodecanoyl-CoA + H+ + NADH <-> (S)-3-Hydroxydecanoyl-CoA + NAD+  (cytosol)
   Genes: fadB [ECH74115_5285] or fadJ [ECH74115_3484]
   Rhea 31190, 31187; KEGG R04743; MetaNetX MNXR100545

34. 3-hydroxyacyl-CoA dehydrogenase (3-oxodecanoyl-CoA) (HACD4i), EC 1.1.1.35, 1.1.1.211
   (S)-3-Hydroxydecanoyl-CoA + NAD+ -> 3-Oxodecanoyl-CoA + H+ + NADH  (cytosol)
   Genes: fadB [ECH74115_5285] or fadJ [ECH74115_3484]
   Rhea 31190, 31187; KEGG R04743; MetaNetX MNXR100545

35. Acetyl-CoA C-acyltransferase (decanoyl-CoA) (r) (ACACT5r), EC 2.3.1.9
   Acetyl-CoA + Decanoyl-CoA (n-C10:0CoA) <-> 3-Oxododecanoyl-CoA + CoA  (cytosol)
   Genes: fadI [ECH74115_3485] or fadA [ECH74115_5284]
   MetaNetX MNXR95199

36. 3-hydroxyacyl-CoA dehydrogenase (3-oxododecanoyl-CoA) (HACD5), EC 1.1.1.35, 1.1.1.211
   3-Oxododecanoyl-CoA + H+ + NADH <-> (S)-3-Hydroxydodecanoyl-CoA + NAD+  (cytosol)
   Genes: fadB [ECH74115_5285] or fadJ [ECH74115_3484]
   Rhea 31182, 31181; KEGG R04741; MetaNetX MNXR100546

37. 3-hydroxyacyl-CoA dehydrogenase (3-oxododecanoyl-CoA) (HACD5i), EC 1.1.1.35, 1.1.1.211
   (S)-3-Hydroxydodecanoyl-CoA + NAD+ -> 3-Oxododecanoyl-CoA + H+ + NADH  (cytosol)
   Genes: fadB [ECH74115_5285] or fadJ [ECH74115_3484]
   Rhea 31182, 31181; KEGG R04741; MetaNetX MNXR100546

38. Acetyl-CoA C-acyltransferase (dodecanoyl-CoA) (r) (ACACT6r), EC 2.3.1.9, 2.3.1.16
   Acetyl-CoA + Dodecanoyl-CoA (n-C12:0CoA) <-> 3-Oxotetradecanoyl-CoA + CoA  (cytosol)
   Genes: fadI [ECH74115_3485] or fadA [ECH74115_5284]
   Rhea 31093, 31094; KEGG R03858; MetaNetX MNXR95201

39. 3-hydroxyacyl-CoA dehydrogenase (3-oxotetradecanoyl-CoA) (HACD6), EC 1.1.1.35, 1.1.1.211
   3-Oxotetradecanoyl-CoA + H+ + NADH <-> (S)-3-Hydroxytetradecanoyl-CoA + NAD+  (cytosol)
   Genes: fadB [ECH74115_5285] or fadJ [ECH74115_3484]
   Rhea 31169, 31167; KEGG R04739; MetaNetX MNXR100547

40. 3-hydroxyacyl-CoA dehydrogenase (3-oxotetradecanoyl-CoA) (HACD6i), EC 1.1.1.35, 1.1.1.211
   (S)-3-Hydroxytetradecanoyl-CoA + NAD+ -> 3-Oxotetradecanoyl-CoA + H+ + NADH  (cytosol)
   Genes: fadB [ECH74115_5285] or fadJ [ECH74115_3484]
   Rhea 31169, 31167; KEGG R04739; MetaNetX MNXR100547

41. Acetyl-CoA C-acyltransferase (tetradecanoyl-CoA) (r) (ACACT7r), EC 2.3.1.9, 2.3.1.16, 2.3.1.155
   Acetyl-CoA + Tetradecanoyl-CoA (n-C14:0CoA) <-> 3-Oxohexadecanoyl-CoA + CoA  (cytosol)
   Genes: fadI [ECH74115_3485] or fadA [ECH74115_5284]
   Rhea 18163, 18164; KEGG R03991; MetaNetX MNXR95203

42. 3-hydroxyacyl-CoA dehydrogenase (3-oxohexadecanoyl-CoA) (HACD7), EC 1.1.1.35, 1.1.1.211
   3-Oxohexadecanoyl-CoA + H+ + NADH <-> (S)-3-Hydroxyhexadecanoyl-CoA + NAD+  (cytosol)
   Genes: fadB [ECH74115_5285] or fadJ [ECH74115_3484]
   Rhea 31161, 31160; KEGG R04737; MetaNetX MNXR100548

43. 3-hydroxyacyl-CoA dehydrogenase (3-oxohexadecanoyl-CoA) (HACD7i), EC 1.1.1.35, 1.1.1.211
   (S)-3-Hydroxyhexadecanoyl-CoA + NAD+ -> 3-Oxohexadecanoyl-CoA + H+ + NADH  (cytosol)
   Genes: fadB [ECH74115_5285] or fadJ [ECH74115_3484]
   Rhea 31161, 31160; KEGG R04737; MetaNetX MNXR100548

44. Acetyl-CoA acyltransferase (hexadecanoyl-CoA), (r) (ACACT8r)
   3-Oxooctadecanoyl-CoA + CoA <-> Acetyl-CoA + Palmitoyl-CoA (n-C16:0CoA)  (cytosol)
   Genes: fadI [ECH74115_3485] or fadA [ECH74115_5284]
   Rhea 35282, 35280; MetaNetX MNXR95204

45. Acetyl-CoA carboxylase (ACCOAC), EC 6.4.1.2
   Acetyl-CoA + ATP + Bicarbonate -> ADP + H+ + Malonyl CoA + Phosphate  (cytosol)
   Genes: accA [ECH74115_0195] and accD [ECH74115_3456] and accB [ECH74115_4572] and accC [ECH74115_4573]
   Rhea 11308, 11311; KEGG R00742; MetaNetX MNXR95219

46. Malonyl-CoA-ACP transacylase (MCOATA), EC 2.3.1.85, 2.3.1.86, 2.3.1.0, 2.3.1.39, 2.3.1.-
   Acyl carrier protein + Malonyl CoA <-> CoA + Malonyl-[acyl-carrier protein]  (cytosol)
   Genes: acpP [ECH74115_1473] and fabD [ECH74115_1471]
   KEGG R01626; MetaNetX MNXR101421

47. Beta-ketoacyl-ACP synthase (KAS14), EC 2.3.1.180, 2.3.1.85, 2.3.1.86, 2.3.1.179, 2.3.1.-, 2.3.1.41
   Acetyl-ACP + H+ + Malonyl-[acyl-carrier protein] -> Acyl carrier protein + Acetoacetyl-ACP + CO2  (cytosol)
   Genes: fabB [ECH74115_3464] or fabF [ECH74115_1474]
   KEGG R04355; MetaNetX MNXR100912

48. Acetyl-CoA ACP transacylase (ACOATA), EC 2.3.1.180, 2.3.1.85, 2.3.1.86, 2.3.1.179, 2.3.1.-, 2.3.1.38, 2.3.1.41
   Acyl carrier protein + Acetyl-CoA <-> Acetyl-ACP + CoA  (cytosol)
   Genes: acpP [ECH74115_1473] and fabH [ECH74115_1470]
   KEGG R01624; MetaNetX MNXR95376

49. Beta-ketoacyl-ACP synthase (2) (KAS15), EC 2.3.1.180
   Acetyl-CoA + H+ + Malonyl-[acyl-carrier protein] -> Acetoacetyl-ACP + CO2 + CoA  (cytosol)
   Genes: fabH [ECH74115_1470]
   KEGG R10707; MetaNetX MNXR100913

50. Malonyl-ACP decarboxylase (MACPD), EC 4.1.1.87
   H+ + Malonyl-[acyl-carrier protein] -> Acetyl-ACP + CO2  (cytosol)
   Genes: fabB [ECH74115_3464]
   KEGG R09482; MetaNetX MNXR101327

51. 3-hydroxyacyl-CoA dehydrogenase (3-oxooctadecanoyl-CoA), peroxisomal (HACD8), EC 1.1.1.35
   3-Oxooctadecanoyl-CoA + H+ + NADH <-> (S)-3-Hydroxyoctadecanoyl-CoA + NAD+  (cytosol)
   Genes: fadB [ECH74115_5285] or fadJ [ECH74115_3484]
   MetaNetX MNXR100549

52. 3-hydroxyacyl-CoA dehydrogenase (3-oxooctadecanoyl-CoA) (HACD8i), EC 1.1.1.35
   (S)-3-Hydroxyoctadecanoyl-CoA + NAD+ -> 3-Oxooctadecanoyl-CoA + H+ + NADH  (cytosol)
   Genes: fadB [ECH74115_5285] or fadJ [ECH74115_3484]
   MetaNetX MNXR100549